SPIRE1 (spire homolog 1 (Drosophila))
Signalling relations curated in SPIKE. Organism: Homo sapiens.

Interacts with: YWHAQ (Y2H) [PMID 17145710, 17353931]; SFN [PMID 15778465]